2'-deoxyinosine (Homo sapiens): relations recorded in Recon X
The pairs below are inferred automatically from reactions and complexes. Any citations are for those, not for the pair itself.

2'-deoxyinosine is produced from 2'-deoxyadenosine [PMID 3182793, 12381379, 15016824]; 2'-deoxyinosine 5'-phosphate(2-) [PMID 2157703, 2344353, 2848805, 10364222, 10681516, 10766785 and 5 more]; 2-deoxy-D-ribofuranose 1-phosphate(2-) [PMID 2104852, 3029074, 6087295, 6771276, 9305963, 14706628]; hypoxanthine [PMID 2104852, 3029074, 6087295, 6771276, 9305963, 14706628].
2'-deoxyinosine is used to produce 2-deoxy-D-ribofuranose 1-phosphate(2-) [PMID 2104852, 3029074, 6087295, 6771276, 9305963, 14706628]; hypoxanthine [PMID 2104852, 3029074, 6087295, 6771276, 9305963, 14706628].
2'-deoxyinosine reacts with hydrogenphosphate [PMID 1384322, 2104852, 3029074, 6087295, 6771276, 9305963 and 1 more].